# yloC->yloH operon

Organism: Bacillus subtilis 168
Source: SubtiWiki

Genes in order:
1. yloC (BSU_15660): endoribonuclease YloC
2. remA (BSU_15670): regulator of the extracellular matrix genes
3. gmk (BSU_15680): guanylate kinase (GMP:dATP, dGMP:ATP)
4. yloH (BSU_15690): omega subunit of RNA polymerase

Sigma factor: sigF
